Pathway figure: Targeting Chronic Inflammation of the Digestive System in Cancer Prevention: Modulators of the Bioactive Sphingolipid Sphingosine-1-Phosphate Pathway
Paper: Targeting Chronic Inflammation of the Digestive System in Cancer Prevention: Modulators of the Bioactive Sphingolipid Sphingosine-1-Phosphate Pathway. Eileen M. McGowan, et al. Cancers (Basel). 2022 Feb;14(3):535. PMC8833440, F1
Automatic matches of the figure's words to Homo sapiens gene names (unchecked): S1PR1, S1PR5, S1PR2, SPHK1, SPHK2, SPNS2, S1PR3, S1PR4
Automatic matches of the figure's words to Mus musculus gene names (unchecked): S1pr5, S1pr2, Sphk1, Sphk2, Spns2, S1pr3, S1pr4

Caption: Sphingosine kinase (SphK)/sphingosine-1-phosphate (S1P) inside–outside model. SphK1 is primarily located in the cytosol and SphK2 is mainly localised in the inner mitochondrial membrane, the endoplasmic reticulum, and the nucleus. Sphingosine (Sph) is converted to S1P via SphKs and this process can be reversed via S1P phosphatases (S1PPase), which dephosphorylate S1P or are hydrolysed by S1P lyase to maintain dynamic equilibrium. S1P catalysed by SphK1 is transported outside the cell via ABC/Spns2 transporters where S1P binds to S1P transmembrane receptors (S1PR1-5). Binding of S1P to its cognate receptors on self and other cells activates intracellular signalling pathways. The SphK2/S1P pathway regulates processes in the nucleus such as transcription and telomere maintenance, as well as processes in the mitochondria, and is involved in mitochondrial respiration [].
